Reaction: 8-Anilino-1-naphthalene sulfonic acid + HBAB <-> Enzyme-ligand complex (SABIO-RK)

Homo sapiens: enzyme, AKR1C1 (Q04828). Source: cDNA cloning and expression of the human hepatic bile acid-binding protein. A member of the monomeric reductase gene family (PMID 8486699).
  8-Anilino-1-naphthalene sulfonic acid + HBAB => Enzyme-ligand complex; tissue Hep-G2 cell; inhibited by 3alpha-Hydroxy-5beta-cholanate; rate law Competitive inhibition; pH 7.4, 25 °C; concentration(HBAB) 2e-06 M, concentration(8-Anilino-1-naphthalene sulfonic acid) 2.5e-05 M, Ki(3alpha-Hydroxy-5beta-cholanate) 1.1e-06 M, concentration(3alpha-Hydroxy-5beta-cholanate) 2.5e-07 to 5e-07 M
  8-Anilino-1-naphthalene sulfonic acid + HBAB => Enzyme-ligand complex; tissue Hep-G2 cell; inhibited by Chenodeoxycholate; rate law Competitive inhibition; pH 7.4, 25 °C; concentration(Chenodeoxycholate) 1e-06 to 5e-06 M, Ki(Chenodeoxycholate) 3.34e-06 M, concentration(HBAB) 2e-06 M, concentration(8-Anilino-1-naphthalene sulfonic acid) 2.5e-05 M